An enzyme

Reaction
alpha-L-arabinopyranose + NAD(P)+ = L-arabinono-1,4-lactone + NAD(P)H + H+

Reactions in KEGG
D-Galactose + NADP+ <=> D-Galactono-1,4-lactone + NADPH + H+ (R01097)
L-Arabinose + NAD+ <=> L-Arabinono-1,4-lactone + NADH + H+ (R01757)
L-Arabinose + NADP+ <=> L-Arabinono-1,4-lactone + NADPH + H+ (R10787)
alpha-L-Arabinopyranose + NAD+ <=> L-Arabinono-1,4-lactone + NADH + H+ (R12971)
alpha-L-Arabinopyranose + NADP+ <=> L-Arabinono-1,4-lactone + NADPH + H+ (R12972)

Substrates
alpha-L-arabinopyranose; NAD+; NADP+

Products
L-arabinono-1,4-lactone; NADH; NADPH; H+

Pathways
Ascorbate and aldarate metabolism (map00053)

Name of this enzyme: L-arabinose 1-dehydrogenase [NAD(P)+]
EC 1.1.1.376
Class: Oxidoreductases > Acting on the CH-OH group of donors > With NAD+ or NADP+ as acceptor
Systematic name: alpha-L-arabinopyranose:NAD(P)+ 1-oxidoreductase
Also called: L-arabino-aldose dehydrogenase

Comment
The enzymes from the bacterium Azospirillum brasilense and the archaeon Haloferax volcanii are part of the L-arabinose degradation pathway and prefer NADP+ over NAD+. In vitro the enzyme from Azospirillum brasilense shows also high catalytic efficiency with D-galactose. The enzyme is specific for alpha-L-arabinopyranose [3,4].

Orthologs
L-arabinose 1-dehydrogenase [NAD(P)+] (araDH, K19660)
D-galactose / L-arabinose 1-dehydrogenase (NADP) (K28892)
L-arabinose 1-dehydrogenase (araA, K13873)

History
EC 1.1.1.376 created 2014, modified 2022

References
Novick NJ and Tyler ME. Partial purification and properties of an L-arabinose dehydrogenase from Azospirillum brasilense. Can J Microbiol 29:242-246 (1983)
Watanabe S et al. Cloning, expression, and characterization of bacterial L-arabinose 1-dehydrogenase involved in an alternative pathway of L-arabinose metabolism. J Biol Chem 281:2612-23 (2006) PMID:16326697
Johnsen U et al. L-Arabinose degradation pathway in the haloarchaeon Haloferax volcanii involves a novel type of L-arabinose dehydrogenase. Extremophiles 17:897-909 (2013) PMID:23949136
Aro-Karkkainen N et al. L-arabinose/D-galactose 1-dehydrogenase of Rhizobium leguminosarum bv. trifolii characterised and applied for bioconversion of L-arabinose to L-arabonate with Saccharomyces cerevisiae. Appl Microbiol Biotechnol 98:9653-65 (2014) PMID:25236800
